Compound: (S)-Indenestrol A
KEGG compound C14545

Properties:
  Formula: C18H18O2
  Exact mass: 266.1307
  Mol weight: 266.3343

Cross-references:
  CAS: 115217-04-4
  PubChem: 17395545
  ChEBI: 34021
  NIKKAJI: J398.543A
